Drug: Bamethan sulfate (JP19/USAN)
KEGG drug D01673

Properties
  Formula: (C12H20NO2)2. SO4
  Exact mass: 516.2505
  Mol weight: 516.65

Efficacy
  Vasodilator

Classification
  Anatomical Therapeutic Chemical (ATC) classification > C CARDIOVASCULAR SYSTEM > C04 PERIPHERAL VASODILATORS > C04A PERIPHERAL VASODILATORS > C04AA 2-amino-1-phenylethanol derivatives > C04AA31 Bamethan
  Drugs listed in the Japanese Pharmacopoeia > Chemicals

Comment
  ATC code: C04AA31
  Chemical structure group: DG00279

Cross-references
  CAS: 5716-20-1
  PubChem: 7848736
  ChEBI: 31251
  LigandBox: D01673
  J-GLOBAL: J349.764J
